MNXR195846: R05412

Reaction: 2-Hydroxy-4-(2-oxo-1,3-dihydro-2H-inden-1-ylidene)but-2-enoic acid (MNXM1371589) + H(+) (MNXM1) = 1,2-dihydroxyfluorene (MNXM6579) + O2 (MNXM735438)
Mass and charge balanced.
EC numbers: 1.13.11.-

The same reaction in each source database:
- ModelSEED rxn03712 (R05412): O2 + 1,2-Dihydroxyfluorene = H+ + 2-Hydroxy-4-(2-oxo-1,3-dihydro-2H-inden-1-ylidene)but-2-enoic acid
